Curated chemical-gene interactions, Comparative Toxicogenomics Database
Organism: Mus musculus

Interactions in context:
- 3-(6-isobutyl-9-methoxy-1,4-dioxo-1,2,3,4,6,7,12,12a-octahydropyrazino(1',2'-1,6)pyrido(3,4-b)indol-3-yl)propionic acid tert-butyl ester inhibits the reaction [ABCG2 protein results in increased transport of the compound] (PMID 37011773)
- ABCG2 protein results in increased transport of the compound (PMID 37011773)

Compound: flupyradifurone (MeSH C000606086)
